MNXR131292: bacterial leucyl aminopeptidase

Reaction: Glycine-p-nitroanilide (MNXM167856) + H2O (WATER) = 4-nitroaniline (MNXM2087) + glycine (MNXM29)
Mass and charge balanced.
EC numbers: 3.4.11.10 (bacterial leucyl aminopeptidase); 3.4.11.19 (D-stereospecific aminopeptidase)

The same reaction in each source database:
- SABIO-RK 12401: H2O + Glycine-p-nitroanilide = Glycine + 4-Nitroaniline
